# Aminomethyltransferase, mitochondrial (GCV1, YDR019C, UniProt P48015); also called Glycine cleavage system T protein, GCVT, Glycine decarboxylase complex subunit T

Organism: Saccharomyces cerevisiae S288C
EC: 2.1.2.10
Location: Mitochondrion
General function: Involved in aminomethyltransferase activity
Specific function: The glycine cleavage system (glycine decarboxylase complex) catalyzes the degradation of glycine

## Pathways
Nitrogen metabolism (PW002504); glycine metabolism (PW002398); serine metabolism (PW002402); Glycine, serine and threonine metabolism (ec00260); Nitrogen metabolism (ec00910); One carbon pool by folate (ec00670)

## Reactions
Glycine + Tetrahydrofolic acid => Ammonium + 5,10-Methylene-THF
water + 5,10-Methenyltetrahydrofolic acid => N5-Formyl-THF
S-Aminomethyldihydrolipoylprotein; + Tetrahydrofolic acid <=> 5,10-Methylene-THF + Ammonia + dihydrolipoylprotein

## Metabolites
Glycine; Ammonia; Tetrahydrofolic acid; 5,10-Methenyltetrahydrofolic acid; 5,10-Methylene-THF; N5-Formyl-THF; Ammonium; water

## Gene Ontology
Component: intracellular part; cytoplasm; cell part
Function: aminomethyltransferase activity; catalytic activity; transferase activity; transferase activity, transferring one-carbon groups; methyltransferase activity
Process: cellular metabolic process; cellular amino acid and derivative metabolic process; cellular amino acid metabolic process; serine family amino acid metabolic process; glycine metabolic process; glycine catabolic process; metabolic process

## References
PMID 9047339, PMID 8896275, PMID 9169867, PMID 14562106